ADCY6 (adenylate cyclase 6)
Signalling relations curated in SPIKE. Organism: Homo sapiens.

- Member of: ADCY (family); Adenylate cyclase [plasma membrane] (family)
- Upstream: MIR96 inhibits (-) ADCY6. activity assay [Xu 2007, PMID 17597072]
- Upstream: MIR182 inhibits (-) ADCY6. activity assay [Xu 2007, PMID 17597072]
- Upstream: ADGRV1 inhibits (-) ADCY6 [Michalski 2007, PMID 17567809]
- Interacts with: CHRNA7 (IP) [PMID 16713569]; ATXN1 (IP) [PMID 16713569]